OptFlux repository model iCyh755: Flavonoid biosynthesis
Organism: an organism that the file does not name
7 reactions and 1 gene.
The model file names no subsystems; reactions are grouped by the subsystem or pathway that their identifiers have in BiGG, VMH, KEGG or MetaCyc, so a group may be only a fragment of its pathway.

- H+ + NADPH + Naringenin <=> NADP + Apiforol in the cytosol. (2S)-flavan-4-ol:NADP+ 4-oxidoreductase (EC 1.1.1.219), encoded by Cyan8802_2055.
- NADP + Leucodelphinidin <=> H+ + NADPH + Ampelopsin in the cytosol. leucodelphinidin:NADP+ 4-oxidoreductase (EC 1.1.1.219), encoded by Cyan8802_2055.
- NADP + Luteoforol <=> H+ + NADPH + Eriodictyol in the cytosol. (2S)-flavan-4-ol:NADP+ 4-oxidoreductase (EC 1.1.1.219), encoded by Cyan8802_2055.
- NADP + Resivit <=> H+ + NADPH + Taxifolin in the cytosol. leucocyanidin:NADP+ 4-oxidoreductase (EC 1.1.1.219), encoded by Cyan8802_2055.
- NADP + cis-3,4-Leucopelargonidin <=> H+ + NADPH + Aromadendrin in the cytosol. cis-3,4-leucopelargonidin:NADP+ 4-oxidoreductase (EC 1.1.1.219), encoded by Cyan8802_2055.
- NADP + 5-Deoxyleucopelargonidin <=> H+ + NADPH + Garbanzol in the cytosol. 5-deoxyleucopelargonidin:NADP+ 4-oxidoreductase (EC 1.1.1.219), encoded by Cyan8802_2055.
- NADP + Fisetinin-3,4-diol <=> H+ + NADPH + Fustin in the cytosol. 5-deoxyleucocyanidin:NADP+ 4-oxidoreductase (EC 1.1.1.219), encoded by Cyan8802_2055.